Schematic illustrating the role of MGMT in HR signaling in NPC cells
O6-methylguanine-DNA methyltransferase modulates cisplatin-induced DNA double-strand breaks by targeting the homologous recombination pathway in nasopharyngeal carcinoma. Shang-Hung Chen, et al. J Biomed Sci. 2021;28:2. PMC7780675, Fig. 8

Schematic illustrating the role of MGMT in HR signaling in NPC cells. After the formation of platinum–DNA adducts, MGMT is involved in RAD51 and p-BRCA1 (ser 988) expression in HR signaling pathway. Through the participation in HR activation, MGMT could modulate CDDP and PARP inhibitor sensitivity in NPC cells

Text mining of the figure suggests these Homo sapiens genes: MGMT, RAD51, BRCA1, BRCA2
